nitrogenase vanadium-cofactor synthesis protein VnfE
KEGG ortholog K22903
Symbol: vnfE
